MNXR103915: RE3469

Reaction: 5-oxo-12(S)-hydroxy-eicosa-6E,8Z,10E,14Z-tetraenoate + H(+) = 5-Oxo-6-trans-leukotriene B4
Mass and charge balanced.
Compounds:
- 5-oxo-12(S)-hydroxy-eicosa-6E,8Z,10E,14Z-tetraenoate (MNXM162741; biggM:CE7097), C20H29O4, charge -1, SMILES CCCCCC=CC[C@H](O)C=CC=CC=CC(=O)CCCC(=O)[O-]
- H(+) (MNXM1; mnx:PROTON), H, charge 1, SMILES [H+]
- 5-Oxo-6-trans-leukotriene B4 (MNXM38280; chebi:192149), C20H30O4, charge 0, SMILES CCCCC/C=C\C[C@@H](O)/C=C/C=C/C=C/C(=O)CCCC(=O)O

The same reaction in each source database:
- BiGG RE3469C (RE3469): 5-oxo-6-trans-leukotriene B4 = 5-oxo-12(S)-hydroxy-eicosa-6E,8Z,10E,14Z-tetraenoate
- VMH RE3469C: 5-oxo-12(S)-hydroxy-eicosa-6E,8Z,10E,14Z-tetraenoate => 5-oxo-6-trans-leukotriene B4
